YER137C (SGD:S000000939)
Organism: Saccharomyces cerevisiae S288C
Type: Gene Ontology causal activity model

Annotated activities:
- YER137C has no recorded biological process [no data found: GO_REF:0000015]
- YER137C has zinc ion binding [automatically integrated combinatorial: PMID 30358795]
Other statements:
- YER137C has no recorded location [no data found: GO_REF:0000015]